An enzyme

Reaction:
Hydrolysis of proteins with broad specificity similar to that of pepsin A, preferring hydrophobic residues at P1 and P1'. Clots milk and activates trypsinogen. Does not cleave Gln4-His, but does cleave His10!Leu and Val12!Glu in B chain of insulin

The enzyme described above: rhizopuspepsin
EC 3.4.23.21
Class: Hydrolases > Acting on peptide bonds (peptidases) > Aspartic endopeptidases
Also called: Rhizopus aspartic proteinase; neurase; Rhizopus acid protease; Rhizopus acid proteinase

Comment:
From the zygomycete fungus Rhizopus chinensis. A similar endopeptidase is found in R. niveus [2]. In peptidase family A1 (pepsin A family).

History:
EC 3.4.23.21 created 1992 (EC 3.4.23.6 created 1992 (EC 3.4.23.6 created 1961 as EC 3.4.4.17, transferred 1972 to EC 3.4.23.6, modified 1981 [EC 3.4.23.7, EC 3.4.23.8, EC 3.4.23.9, EC 3.4.23.10, EC 3.4.99.1, EC 3.4.99.15 and EC 3.4.99.25 all created 1972 and incorporated 1978], part incorporated 1992)

References:
Tsuru D et al. Studies on mold proteases. Part II. Substrate specificity of acid protease of Rhizopus chinensis. Agric Biol Chem 33:1419-1426 (1969)
Kurono Y et al. Isolation of a protease from a Rhizopus product. Agric Biol Chem 35:1668-1675 (1971)
Ohtsuru M et al. Purification and characterization of rhizopuspepsin isozymes from a liquid culture of Rhizopus chinensis. Int J Biochem 14:925-32 (1982) PMID:6751894
Suguna K et al. Binding of a reduced peptide inhibitor to the aspartic proteinase from Rhizopus chinensis: implications for a mechanism of action. Proc Natl Acad Sci U S A 84:7009-13 (1987) PMID:3313384
